One subsystem of OptFlux repository model iBif452, a genome-scale metabolic model of an organism that the file does not name: 11 reactions and 11 genes.

reaction | equation | compartment | EC | gene rule | PMID
Valine-pyruvate aminotransferase | L-Alanine_C3H7NO2 + 3-Methyl-2-oxobutanoate_C5H8O3 → L-Valine_C5H11NO2 + Pyruvate_C3H4O3 | cytosol | 2.6.1.66 | BIFADO_01153 | -
L-alanine transaminase | 2-Oxoglutarate_C5H6O5 + L-Alanine_C3H7NO2 ⇌ Pyruvate_C3H4O3 + L-Glutamate_C5H9NO4 | cytosol | 2.6.1.2 | BIFADO_01153 | -
aspartate transaminase | 2-Oxoglutarate_C5H6O5 + L-Aspartate_C4H7NO4 ⇌ Oxaloacetate_C4H4O5 + L-Glutamate_C5H9NO4 | cytosol | 2.6.1.1 | BIFADO_00411 | -
glutamine synthetase | ATP_C10H16N5O13P3 + Ammonium_H3N + L-Glutamate_C5H9NO4 → ADP_C10H15N5O10P2 + H+ + Phosphate_H3O4P + L-Glutamine_C5H10N2O3 | cytosol | 6.3.1.2 | BIFADO_01969 and BIFADO_02238 | -
asparagine synthase (glutamine-hydrolysing) | ATP_C10H16N5O13P3 + H2O_H2O + L-Aspartate_C4H7NO4 + L-Glutamine_C5H10N2O3 → H+ + L-Asparagine_C4H8N2O3 + Diphosphate_H4O7P2 + AMP_C10H14N5O7P + L-Glutamate_C5H9NO4 | cytosol | 6.3.5.4 | BIFADO_02176 | -
Glutamate Decarboxylase | H+ + L-Glutamate_C5H9NO4 → CO2_CO2 + 4-Aminobutanoate_C4H9NO2 | cytosol | 4.1.1.15 | BIFADO_01777 | -
glutamate dehydrogenase (NADP) | H2O_H2O + NADP+_C21H28N7O17P3 + L-Glutamate_C5H9NO4 ⇌ H+ + Ammonium_H3N + NADPH_C21H30N7O17P3 + 2-Oxoglutarate_C5H6O5 | cytosol | 1.4.1.4 | BIFADO_00163 | -
glutamate synthase (NADPH) | H+ + NADPH_C21H30N7O17P3 + 2-Oxoglutarate_C5H6O5 + L-Glutamine_C5H10N2O3 → NADP+_C21H28N7O17P3 + 2 L-Glutamate_C5H9NO4 | cytosol | 1.4.1.13 | BIFADO_01257 and BIFADO_01258 | -
Glutamate synthase [NADH] | NADH_C21H29N7O14P2 + 2-Oxoglutarate_C5H6O5 + L-Glutamine_C5H10N2O3 → NAD+_C21H27N7O14P2 + 2 L-Glutamate_C5H9NO4 | cytosol | 1.4.1.14 | BIFADO_01257 and BIFADO_01258 | -
L-asparaginase | H2O_H2O + L-Asparagine_C4H8N2O3 → Ammonium_H3N + L-Aspartate_C4H7NO4 | cytosol | 3.5.1.1 | BIFADO_00220 | -
aspartate racemase | L-Aspartate_C4H7NO4 ⇌ D-Aspartate_C4H7NO4 | cytosol | 5.1.1.13 | BIFADO_02186 | -

Subsystem: Alanine and Aspartate and Glutamate